AMP biosynthesis via salvage pathway in Caulobacter vibrioides (strain NA1000 / CB15N) (Caulobacter crescentus)

Class: Purine metabolism

Sub-pathway: AMP from ADP
Step 1 of 1: Adenylate kinase, gene adk (CCNA_01327), UniProt B8H4F5, EC 2.7.4.3
  AMP + ATP = 2 ADP [RHEA:12973]
  Location: Cytoplasm
  Function: Catalyzes the reversible transfer of the terminal phosphate group between ATP and AMP. Plays an important role in cellular energy homeostasis and in adenine nucleotide metabolism.
  Evidence for the pathway: by sequence model
